A lipid-related gene of Arabidopsis thaliana (LIPID MAPS Proteome Database).

EC Number: 4.2.1.17
Summary: Functions in beta-oxidation of fatty acids, similar to CuMFP with L-3-hydroxyacyl-CoA hydrolyase , L-3-hydroxyacyl-dehydrogenase, D-3-hydroxyacyl-CoA epimerase, and 3, 2-enoyl-CoA isomerase activities
Biophysicochemical Properties: Kinetic parameters: KM=115 uM for crotonyl-CoA {ECO:0000269 PubMed:10521521};
Catalytic Activity: (3S)-3-hydroxyacyl-CoA = trans-2(or 3)-enoyl- CoA + H(2)O.
Catalytic Activity: (3Z)-dodec-3-enoyl-CoA = (2E)-dodec-2-enoyl- CoA.
Catalytic Activity: (S)-3-hydroxyacyl-CoA + NAD(+) = 3-oxoacyl-CoA + NADH.
Catalytic Activity: (S)-3-hydroxybutanoyl-CoA = (R)-3- hydroxybutanoyl-CoA.
Disruption Phenotype: Reduced rosette size, twisted leaves, and abnormal and sterile flowers. {ECO:0000269 PubMed:10521521}.
Function: Involved in peroxisomal fatty acid beta-oxidation. Required for wound-induced jasmonate biosynthesis. Possesses enoyl-CoA hydratase activity against short chain substrates (C4- C6) and 3-hydroxyacyl-CoA dehydrogenase activity against chains of variable sizes (C6-C16). {ECO:0000269 PubMed:10521521, ECO:0000269 PubMed:17544464, ECO:0000269 PubMed:20463021}.
Pathway: Lipid metabolism; fatty acid beta-oxidation.
Similarity: In the N-terminal section; belongs to the enoyl-CoA hydratase/isomerase family. {ECO:0000305}.
Similarity: In the central section; belongs to the 3-hydroxyacyl- CoA dehydrogenase family. {ECO:0000305}.
Subcellular Location: Peroxisome {ECO:0000305}.
Tissue Specificity: Widely expressed. {ECO:0000269 PubMed:10521521}.
KEGG pathways: Fatty acid degradation; alpha-Linolenic acid metabolism
GO function: 3-hydroxyacyl-CoA dehydrogenase activity (IDA); 3-hydroxybutyryl-CoA epimerase activity (IEA); coenzyme binding (IEA); dodecenoyl-CoA delta-isomerase activity (IEA); enoyl-CoA hydratase activity (IDA)
GO process: fatty acid beta-oxidation (ISS); flower development (IMP); jasmonic acid biosynthetic process (IMP)
GO component: cell wall (IDA); chloroplast (IDA); peroxisome (IDA); plasmodesma (IDA)
Domains: 3-hydroxyacyl-CoA dehydrogenase, C-terminal; 3-hydroxyacyl-CoA dehydrogenase, NAD binding; 3-hydroxyacyl-CoA dehydrogenase, conserved site; 6-phosphogluconate dehydrogenase, C-terminal-like; ClpP/crotonase-like domain; Crotonase_core_superfam; Dehydrogenase, multihelical; Enoyl-CoA hydratase/isomerase, conserved site; NAD(P)-binding domain

Together, these records describe AIM1, fatty acid beta-oxidation multifunctional protein AIM1 (Arabidopsis thaliana).